Synthetic pathway to obtain the selenosugars 124 and 128
Sweet Selenium: Synthesis and Properties of Selenium-Containing Sugars and Derivatives. Francesca Mangiavacchi, et al. Pharmaceuticals (Basel). 2020 Sep;13(9):211. PMC7558951, S21
